Compound: 3beta-Hydroxy-D-homo-17a-oxa-5alpha-androstan-17-one
KEGG compound C15136
Also called: Isoandrololactone

Properties:
Formula: C19H30O3
Exact mass: 306.2195
Mol weight: 306.4397

Cross-references:
PubChem: 17396133
ChEBI: 79654
NIKKAJI: J1.061.679D
